Methionine-Hcy metabolism
Mechanisms of Cardiovascular Remodeling in Hyperhomocysteinemia. Mesia M. Steed, et al. Antioxid Redox Signal. 2011 Oct 1;15(7):1927-1943. PMC3159179, F4

Methionine-Hcy metabolism. A representation of the methionine cycle, remethylation pathway, transsulfuration pathway, and connection to the folate cycle. All Hcy found in the human body is formed during the metabolism of methionine in the methionine cycle. Hcy is metabolized in the remethylation and transsulfuration pathways. CBS, cystathionine β synthase; CSE, γ-cystathionase; MS, methionine synthase; MT, methyltransferase; MAT, methionine adenosyltransferase; MTHFR, methylene tetrahydrofolate reductase; SAHH, S-adenosylhomocysteine hydrolase; SAM, S-adenosylmethionine.

Candidate Homo sapiens genes, from OCR of the figure and alias matching: HLA-DRB1, MTHFR, CBS
